Regulon: CzcR2 regulon
Organism: Lactobacillus brevis ATCC 367
Source: RegPrecise 3
Regulator type: Transcription factor
Size: 2 genes in 2 operons
Method: comparative genomics reconstruction; positions are relative to the first gene's start codon
Biological process: Zinc resistance; Cobalt resistance; Cadmium resistance
Regulator family: ArsR
Regulator locus tag: LVIS_0395
Regulog: CzcR2 - Lactobacillaceae

Regulated operons:
- cadD2. Sites: ATATGAATATGATAACATAT at -2 (score 5.9); ATATGTTGAAAATAACATAT at 14 (score 6.1). Genes: cadD2 (LVIS_0396): Predicted permease, cadmium resistance protein.
- czcR2. Sites: ATATGTTATTTTCAACATAT at -56 (score 6.1); ATATGTTATCATATTCATAT at -40 (score 5.9). Genes: czcR2 (LVIS_0395): Cobalt-zinc-cadmium resistance transcriptional regulator CzcR1, ArsR family.
